Pathway: riboflavin biosynthesis
Organism: Debaryomyces hansenii (strain ATCC 36239 / CBS 767 / BCRC 21394 / JCM 1990 / NBRC 0083 / IGC 2968) (Yeast) (Torulaspora hansenii)

Class: Cofactor biosynthesis

Member: 2,5-diamino-6-ribosylamino-4(3H)-pyrimidinone 5'-phosphate reductase, gene RIB7 (DEHA2G10010g), UniProt Q6BII9, EC 1.1.1.302
  2,5-diamino-6-(1-D-ribitylamino)pyrimidin-4(3H)-one 5'-phosphate + NADP(+) = 2,5-diamino-6-(1-D-ribosylamino)pyrimidin-4(3H)-one 5'-phosphate + NADPH + H(+) [RHEA:27278]
  2,5-diamino-6-(1-D-ribitylamino)pyrimidin-4(3H)-one 5'-phosphate + NAD(+) = 2,5-diamino-6-(1-D-ribosylamino)pyrimidin-4(3H)-one 5'-phosphate + NADH + H(+) [RHEA:27274]
